Pathway figure: NFZ signaling pathway diagram
Paper: Role of antidiarrheal agents nifuroxazide in antitumor multi‑target anticancer, multi‑mechanism anticancer drug (Review). Liping Liu, et al. Oncol Lett. 2025 Jun;29(6). PMC11995686, F3
Text mining of the figure suggests these Homo sapiens genes: STAT3, BCL2, CDC25A, ERG, MIR4454, USP21, TAM

Caption: NFZ signaling pathway diagram. NFZ binds to STAT3, ERG and ALDH1, thereby inhibiting tumor proliferation, inhibiting the phosphorylation of JAK2, inhibiting the upstream cytokine IL-6 of STAT3, MAPK and PI3K, and inhibiting the binding of PD-1 and PDL-1, thus acting on tumor immunity. In in vivo experiments, it can inhibit VEGF and inhibit tumor vascular hyperplasia. It may reduce the growth of tumor swelling volume in rats and prevent weight loss in rats. NFZ can be targeted against tumors through multiple proteins. NFZ, nifuroxazide; ALDH, aldehyde dehydrogenase; ERG, one of the families of E-twenty-six transcription factors; PD-1, programmed cell death 1; PD-L1, PD-1 ligand 1; NK, natural killer
